Crosstalk between enveloped RNA virus infection and STING dependent signal activation
Cytosolic DNA‐sensing immune response and viral infection. Takayuki Abe, et al. Microbiol Immunol. 2019 Feb;63(2):51-64. PMC7168513, F3

Crosstalk between enveloped RNA virus infection and STING dependent signal activation. Schema showing the viral RNA‐sensing immune response via the cytosolic DNA‐sensing pathway. Upon RNA virus infection, RNA helicase RIG‐I directly recognizes viral RNA and activates IFN production through interaction with mitochondrial adaptor IPS‐1. (a) STING may also associate with signaling complex of RIG‐I and IPS‐1, promoting triggering of the antiviral response in cells upon RNA virus infection (23). (b) Enveloped RNA viruses such as IAV, NDV and Sendai virus activate IFN production through a viral envelope‐mediated fusion process in a STING‐dependent but cGAS‐independent manner; however, the molecular mechanism of signal transduction is yet to be clarified (97). As shown in Figure 2, the hemagglutinin fusion peptide of IAV may also associate with STING via its dimerization interphase domain, thereby inhibiting STING‐dependent signal activation. Abbreviations: FP, fusion peptide
